TOM1L2 (Homo sapiens): relations recorded in Comparative Toxicogenomics Database
Gene-to-gene relations here were derived automatically, often by joining two papers through a shared chemical. They need not mean that one gene acts on the other.

TOM1L2 is affected by 4,4'-sulfonyldiphenol [PMID 31601247]; Arsenic [PMID 32525701]; Bisphenol B [PMID 34186270]; CGP 52608 [PMID 28238834]; CH-223191 [PMID 28655636]; Lactic Acid [PMID 30851411]; N(alpha)-methyl-L-tryptophan [PMID 31054353]; all-trans-retinoic acid [PMID 23724009, 33167477]; aristolochic acid A [PMID 33212167]; benzo[a]pyrene [PMID 22228805, 22316170, 26238291, 27901495, 30157460, 32717239]; beta-naphthoflavone [PMID 32858204]; caffeine [PMID 35688186]; copper(II) sulfate [PMID 19549813]; dexamethasone [PMID 25047013]; disodium selenite [PMID 18175754]; hydrogen peroxide [PMID 20044591]; ivermectin [PMID 32959892]; paracetamol [PMID 22230336, 26690555, 33387578]; potassium dichromate [PMID 23718831]; trichostatin A [PMID 28542535]; urethane [PMID 28818685]; valproic acid [PMID 23179753, 29154799, 37505509].
TOM1L2 is in a complex with RORA.